Reaction: Acetoacetyl-CoA + Chloroacetic acid <-> Acetoacetate + Chloroacetyl-CoA (SABIO-RK)

Clostridium sp.: butyrate---acetoacetate CoA-transferase (EC 2.8.3.9). Source: Butyryl-CoA:Acetoacetate CoA-transferase from a Lysine-fermenting Clostridium (PMID 624727).
  Acetoacetyl-CoA + Chloroacetic acid => Chloroacetyl-CoA + Acetoacetate; cofactor Mg2+; rate law Ping Pong; pH 8.1, 25 °C; Km(Chloroacetic acid) 0.029 M, concentration(Acetoacetyl-CoA) 5e-05 M, concentration(unknown compound) 1.2e-05 to 0.00024 mg/ml, concentration(Chloroacetic acid) 0 to 0.01 M, concentration(Mg2+) 0.02 M